UMP biosynthesis via salvage pathway in Clostridium botulinum (strain ATCC 19397 / Type A)

Class: Pyrimidine metabolism

Sub-pathway: UMP from uracil
Step 1 of 1: Uracil phosphoribosyltransferase, gene upp (CLB_0181), UniProt A7FQG8, EC 2.4.2.9
  UMP + diphosphate = 5-phospho-alpha-D-ribose 1-diphosphate + uracil [RHEA:13017]
  Cofactors: Mg(2+)
  Regulation: Allosterically activated by GTP.
  Function: Catalyzes the conversion of uracil and 5-phospho-alpha-D-ribose 1-diphosphate (PRPP) to UMP and diphosphate.
  Evidence for the pathway: by sequence model
